Pathway figure: Hedgehog Signaling Regulates Nociceptive Sensitization
Paper: Hedgehog Signaling Regulates Nociceptive Sensitization. Daniel T. Babcock, et al. Curr Biol. ;21(18):1525-1533. PMC3262399, F6

Caption: Hh (from an as yet undetermined source tissue) acts through Patched (whose overexpression blocks sensitization), which subsequently inhibits Smoothened (required for sensitization) to activate signal transduction. The subsequent signaling steps likely involve the transcriptional activity of Cubitus interruptus (required for sensitization) and other components of the canonical Hh signaling pathway. For thermal allodynia, this pathway acts through the transient receptor potential (TRP) channel Painless, and for thermal hyperalgesia it requires the TRP channel dTRPA1.
